# Chorismate synthase (gene AROC, UniProt Q6G4D4, HMDBP12927); also called CS, 5-enolpyruvylshikimate-3-phosphate phospholyase

Organism: Bartonella henselae str. Houston-1
EC: 4.2.3.5
Specific function: Catalyzes the anti-1,4-elimination of the C-3 phosphate and the C-6 proR hydrogen from 5-enolpyruvylshikimate-3-phosphate (EPSP) to yield chorismate, which is the branch point compound that serves as the starting substrate for the three terminal pathways of aromatic amino acid biosynthesis. This reaction introduces a second double bond into the aromatic ring system.
Domains: Chorismate_synt (PF01264)

## Pathways
Biosynthesis of amino acids (map01230); Biosynthesis of secondary metabolites (map01110); chorismate biosynthesis; Phenylalanine, tyrosine and tryptophan biosynthesis (map00400)

## Associated metabolites
D-Erythrose

## Gene Ontology
Biological process: cellular amino acid biosynthetic process; aromatic amino acid family biosynthetic process; chorismate biosynthetic process
Molecular function: chorismate synthase activity

## References
PMID 15210978